HIPK2 (homeodomain interacting protein kinase 2)
Signalling relations curated in SPIKE. Organism: Homo sapiens.

- Upstream: ATM activates (+) HIPK2 by phosphorylation [Dauth 2007, PMID 17332358]
- Upstream: MAP3K7 activates (+) HIPK2 by phosphorylation [Kanei-Ishii 2004, PMID 15082531]
- Upstream: WSB1 inhibits (-) HIPK2 by ubiquitination [Bitomsky 2009, PMID 19788416]
- Upstream: SIAH2 inhibits (-) HIPK2 by ubiquitination [Bitomsky 2009, PMID 19788416]
- Upstream: SIAH1 inhibits (-) HIPK2 by ubiquitination [Bitomsky 2009, PMID 19788416]
- Upstream: ATM inhibits (-) the regulation of HIPK2 by SIAH1 by phosphorylation, acting on HIPK2 [Bitomsky 2009, PMID 19788416]
- Upstream: CASP6 activates (+) HIPK2 by proteolytic processing [Gresko 2006, PMID 16601678] [Bitomsky 2009, PMID 19788416]
- Downstream: HIPK2 activates (+) TP53 by phosphorylation [Dauth 2007, PMID 17332358]
- Downstream: HIPK2 activates (+) NLK by phosphorylation [Kanei-Ishii 2004, PMID 15082531]
- Downstream: HIPK2 inhibits (-) CTBP1 by phosphorylation [Bitomsky 2009, PMID 19788416]
- Downstream: HIPK2 activates (+) PML by phosphorylation [Gresko 2009, PMID 19015637]
- Interacts with: CREBBP (IP) [PMID 16713569]; EP300 (IP) [PMID 16917507]; MDM2 (IP) [PMID 16212962]; TLE1 [PMID 15896780]; TP53 (IP) [PMID 15896780, 16713569]; RUNX1 (IP) [PMID 16917507]; TP63 (IP) [PMID 16713569]; SUMO1 (IP) [PMID 15896780]; UBE2I (IP) [PMID 15896780, 16713569]; DDX39B (Y2H) [PMID 17145710]; MYB (Y2H) [PMID 17145710]